Still’ disease interactome a considering all disease effectors and their direct interactors and b focusing on disease effectors and their interaction to drug targets, and comparison to c pathway enrichment results of sJIA gene expression data
Application of systems biology-based in silico tools to optimize treatment strategy identification in Still’s disease. Cristina Segú-Vergés, et al. Arthritis Res Ther. 2021;23:126. PMC8063416, Fig. 2

Still’ disease interactome a considering all disease effectors and their direct interactors and b focusing on disease effectors and their interaction to drug targets, and comparison to c pathway enrichment results of sJIA gene expression data. The network around Still’s disease characterization was constructed using the bibliographic characterization and interaction databases (a) presents enrichment of pathways found also enriched within the independent disease expression data (c). The network created around Still’s disease includes all drug targets evaluated in the study directly interacting with at least one effector of the disease (b). ANA, anakinra; CAN, canakinumab; CS, corticosteroids; MTX, methotrexate; SAR, sarilumab; TCZ, tocilizumab

Text mining of the figure suggests these Homo sapiens genes: TLR9, SOCS3, TLR7, INHBA, IL18R1, IL21, HMOX1, IL23A, IFNA2, IL18, PPARG, CS, IL12B, IL6, IL18BP, NCAM1, IL13, IL4, IL2RA, ADORA3, HMGB1, NFKB1, RELA, IFNGR1, IL17A, FASLG, CSF1, IL1B, FAS, CXCL8, CX3CL1, MYD88, MMP3, SQSTM1, SH2D1A, CXCL10, CXCL11, C4A, C2, C1QB, C1QA, IGHG1, S100A9, ATG5, S100A12, S100A8, MIP, UNC13D, RAB27A, NCR2, NCR1
